Subunit: CNGA1
Organism: Homo sapiens

Complexes listed under this subunit:
CNGA1 x4 [PDB; PDB:7lfy, PDB:7lfw, PDB:7lft, PDB:7lfx, PDB:7lg1]